Increased, serotonin transporter activity
Key event 1397, AOP-Wiki

Level of organisation: Cellular
Downstream events: Increased, intracellular serotonin; Decreased, extracellular serotonin

Part of:
- Serotonin transporter activation to seizure (AOP 223, as molecular initiating event)
- Serotonin transporter activation to depression (AOP 224, as molecular initiating event)
- Serotonin transporter activation to agitation (AOP 225, as key event)